MNXR200970: reaction in the MetaNetX namespace

Reaction: 2 oxidized [2Fe-2S]-[protein] + NADPH = 2 reduced [2Fe-2S]-[protein] + NADP(+)
Not balanced or not checked.
Compounds:
- oxidized [2Fe-2S]-[protein] (MNXM1563234; rheaG:17327)
- NADPH (MNXM738702; chebi:57783), C21H26N7O17P3, charge -4, SMILES NC(=O)C1=CN([C@@H]2O[C@H](COP(=O)([O-])OP(=O)([O-])OC[C@H]3O[C@@H](N4C=NC5=C4N=CN=C5N)[C@H](OP(=O)([O-])[O-])[C@@H]3O)[C@@H](O)[C@H]2O)C=CC1
- reduced [2Fe-2S]-[protein] (MNXM1563235; rheaG:17328)
- NADP(+) (MNXM5; chebi:58349), C21H25N7O17P3, charge -3, SMILES NC(=O)C1=CC=C[N+]([C@@H]2O[C@H](COP(=O)([O-])OP(=O)([O-])OC[C@H]3O[C@@H](N4C=NC5=C4N=CN=C5N)[C@H](OP(=O)([O-])[O-])[C@@H]3O)[C@@H](O)[C@H]2O)=C1

The same reaction in each source database:
- Rhea 67716: 2 oxidized [2Fe-2S]-[protein] + NADPH = 2 reduced [2Fe-2S]-[protein] + NADP(+) + H(+)
